Relations of Homo sapiens AGA in Comparative Toxicogenomics Database, through Pathway Commons
Gene-to-gene relations here were derived automatically, often by joining two papers through a shared chemical. They need not mean that one gene acts on the other.

AGA has its expression controlled by INS [PMID 28628672].
AGA is affected by 3-isobutyl-1-methyl-7H-xanthine [PMID 28628672]; 4,4'-sulfonyldiphenol [PMID 28628672]; Arsenic [PMID 32525701]; Copper [PMID 20971185]; carbamazepine [PMID 25979313]; cobalt dichloride [PMID 19376846]; cyclosporin A [PMID 20106945, 21632981]; dexamethasone [PMID 28628672]; dicrotophos [PMID 28302478]; disodium selenite [PMID 18175754]; fonofos [PMID 22847954]; indometacin [PMID 28628672]; isotretinoin [PMID 20436886]; methylmercury chloride [PMID 28001369]; paracetamol [PMID 27761495]; parathion [PMID 22847954]; phenobarbital [PMID 19159669]; quinolin-8-ol [PMID 21632981]; sodium arsenite [PMID 28589171]; sunitinib [PMID 31533062]; terbufos [PMID 22847954]; tunicamycin [PMID 29453283]; valproic acid [PMID 23179753, 24383497, 24935251, 25979313, 27188386, 28001369]; vorinostat [PMID 27188386].